PLEKHM1P1 (Homo sapiens): relations recorded in Comparative Toxicogenomics Database

PLEKHM1P1 is affected by aflatoxin B1 [PMID 30157460]; aristolochic acid A [PMID 33212167]; benzo[a]pyrene [PMID 27901495, 30157460]; bisphenol A [PMID 29275510]; tris(2-butoxyethyl) phosphate [PMID 29024780]; valproic acid [PMID 29154799].